SRC
Type: protein
Organism: Homo sapiens
Identifier: P12931
Protein name: Proto-oncogene tyrosine-protein kinase Src

Curated causal relations that act on it:
GNB1 (Guanine nucleotide-binding protein G(I)/G(S)/G(T) subunit beta-1) up-regulates the activity of SRC (indirect).
  Evidence (PMID 15345719): In this study, we investigated the possible role of the Gβγ heterodimer in signaling Gi-induced Src activation

GNG2 (Guanine nucleotide-binding protein G(I)/G(S)/G(O) subunit gamma-2) up-regulates the activity of SRC (indirect).
  Evidence (PMID 15345719): In this study, we investigated the possible role of the Gβγ heterodimer in signaling Gi-induced Src activation

AMOTL2 (Angiomotin-like protein 2) up-regulates the activity of SRC by binding; regulator modified by phosphorylation:Tyr107.
  Evidence (PMID 21937427; Homo sapiens, HEK-293 cell): These data support an idea that Amotl2 Tyr-103 can be phosphorylated by FGF receptor tyrosine kinase activity. We then determined whether Amotl2 Tyr-103 is required for its interaction with c-Src.  Amotl2 promotes MAPK/ERK activation via c-Src, which is dependent on phosphorylation of tyrosine residue at position 103 but independent of the C-terminal PDZ-binding domain.

DCC (Netrin receptor DCC) up-regulates the activity of SRC by binding.
  Evidence (PMID 15494734; Homo sapiens): Here we show that different regions of the intracellular domain of DCC directly interacted with the tyrosine kinases Src and focal adhesion kinase (FAK). Netrin activated both FAK and Src and stimulated tyrosine phosphorylation of DCC. Inhibition of Src family kinases reduced DCC tyrosine phosphorylation and blocked both axon attraction and outgrowth of neurons in response to netrin. Mutation of the tyrosine phosphorylation residue in DCC abolished its function of mediating netrin-induced axon attraction. On the basis of our observations, we suggest a model in which DCC functions as a kinase-coupled receptor, and FAK and Src act immediately downstream of DCC in netrin signaling.

DOK4 (Docking protein 4) up-regulates SRC by binding.
  Evidence (PMID 12730241; Homo sapiens, muscle, skeletal muscle, kidney): Insulin receptor-phosphorylated irs5/dok4 associates with rasgap, crk, src, and fyn, but not phosphatidylinositol 3-kinase p85, grb2, shp-2, nck, or phospholipase cgamma src homology 2 domains, and activates mapk in cells.

EPHA3 (Ephrin type-A receptor 3) up-regulates SRC by binding.
  Evidence (PMID 9632142; Homo sapiens, neuron): We propose src kinase as a downstream effector that mediates the neuron's response to eph receptor activation.

EPHB2 (Ephrin type-B receptor 2) up-regulates SRC by binding.
  Evidence (PMID 9632142; Homo sapiens): We propose src kinase as a downstream effector that mediates the neuron's response to eph receptor activation

FERMT2 (Fermitin family homolog 2) up-regulates the activity of SRC by binding.
  Evidence (PMID 26037143; Homo sapiens, HEK-293 cell): Here we report that Src binds to and phosphorylates Kindlin-2 at Y193. Reciprocally, Kindlin-2-Y193 phosphorylation activates and maintains Src kinase activity. Kindlin-2-Y193 phosphorylation is also involved in its binding capacity with Migfilin and the recruitment of Migfilin to the focal adhesions. Functionally, we demonstrate that Kindlin-2-Y193 phosphorylation regulates Kindlin-2-mediated cell spreading and migration.

GNAI1 (Guanine nucleotide-binding protein G(i) subunit alpha-1) up-regulates the activity of SRC by binding.
  Evidence (PMID 11007482; in vitro): Here we demonstrate that Galphas and Galphai, but neither Galphaq, Galpha12 nor Gbetay, directly stimulate the kinase activity of downregulated c-Src

GNAS (Guanine nucleotide-binding protein G(s) subunit alpha isoforms short) up-regulates the activity of SRC by binding.
  Evidence (PMID 11007482; in vitro): Here we demonstrate that Galphas and Galphai, but neither Galphaq, Galpha12 nor Gbetay, directly stimulate the kinase activity of downregulated c-Src

PTGER3 (Prostaglandin E2 receptor EP3 subtype) up-regulates the activity of SRC by binding.
  Evidence (PMID 15331179; Homo sapiens, A-549 cell): These results clearly demonstrate that EP3 contributes to the activation of Src and its related cell growth in A549 cells treated with PGE2.

SCARB1 (Scavenger receptor class B member 1) up-regulates the activity of SRC by binding.
  Evidence (PMID 26059978; Mus musculus): Importantly, coimmunoprecipitation of SR-BI and Src demonstrated that the two proteins are directly associated in WT macrophages (Fig. 7B), suggesting that SR-BI plays a direct role in activation of Src in macrophages.

UNC80 (Protein unc-80 homolog) up-regulates the activity of SRC by binding.
  Evidence (PMID 19535918; Homo sapiens, HEK-293 cell): UNC80 is a protein that is associated with the NALCN Na(+) leak cation channel, and is required for the activation of this channel by the neuropeptide substance P through GPCRs in a G-protein-independent fashion. Here, we show that UNC80 binds Src kinases and recruits Src into the channel complex.

ACP1 (Low molecular weight phosphotyrosine protein phosphatase) up-regulates the activity of SRC by dephosphorylation at Tyr530 (FTSTEPQyQPGENL).
  Evidence (PMID 19088431; Mus musculus): LMWPTP dephosphorylated pY(527)-Src and pY(416)-Src in vitro, with greater specificity for pY(527)Src. Activation of LMWPTP produced strong activation of Src mediated by fast dephosphorylation of pY(527)-Src, followed by slower deactivation of this kinase via dephosphorylation of pY(416)Src.

PTPN1 (Tyrosine-protein phosphatase non-receptor type 1) up-regulates SRC by dephosphorylation at Tyr530 (FTSTEPQyQPGENL).
  Evidence (PMID 12857726; Homo sapiens): The tyrosine kinase pp60c-src has also been identified as a good substrate of ptp1b leading to an activation of this kinase (27).

PTPN1 (Tyrosine-protein phosphatase non-receptor type 1) up-regulates the activity of SRC by dephosphorylation at Tyr530 (FTSTEPQyQPGENL), Tyr419 (RLIEDNEyTARQGAK).
  Evidence (PMID 17974954; Homo sapiens): Overexpression of PTP1B increased Src specific activity in colon cancer cells by reducing phosphorylation at Y530 of Src.
  Evidence (PMID 11007774; Homo sapiens, HEK-293 cell): Incubation of the inactivated c-Src with PTP1B results in a dose-dependent reactivation of c-Src tyrosine kinase activity. Incubation of c-Src with 2 or 10 g of PTP1B results in partial or full restoration of c-Src kinase activity, respectively. The activation is accompanied by dephosphorylation of c-Src, both of Tyr-419 and of Tyr-530

PTPN11 (Tyrosine-protein phosphatase non-receptor type 11) up-regulates the activity of SRC by dephosphorylation at Tyr530 (FTSTEPQyQPGENL).
  Evidence (PMID 17974954; Homo sapiens): Several protein tyrosine phosphatases are capable of activating Src by dephosphorylating Y530 (reviewed in ref. 9). These include PTP-α, PTP-λ, SHP-1, SHP-2, and PTP1B

PTPN12 (Tyrosine-protein phosphatase non-receptor type 12) up-regulates the activity of SRC by dephosphorylation at Tyr530 (FTSTEPQyQPGENL).
  Evidence (PMID 19350555; Homo sapiens): PTP-PEST increases dephosphorylation of Src at Y527 and activates it. The data presented here supports our hypothesis that PTP-PEST activates Src via dephosphorylating it at Y527 (Tyr530 in human c-Src equivalent to Tyr527 in chicken Src).

PTPN21 (Tyrosine-protein phosphatase non-receptor type 21) up-regulates SRC by dephosphorylation at Tyr530 (FTSTEPQyQPGENL).
  Evidence (PMID 15143158; Homo sapiens): Ptpd1 activates src tyrosine kinase and increases the magnitude and duration of epidermal growth factor (egf) signaling.

PTPN21 (Tyrosine-protein phosphatase non-receptor type 21) up-regulates the activity of SRC by dephosphorylation at Tyr530 (FTSTEPQyQPGENL).
  Evidence (PMID 15143158; Homo sapiens): Dephosphorylation of Y527 was more pronounced in cells expressing PTPD1 at each time point tested. PTPD1C1108S drastically inhibited Y527 dephosphorylation Activation of src requires dephosphorylation of src residue Y527. This promotes displacement of the SH2 domain from this residue and subsequent autophosphorylation of residue Y416 within the activation loop

PTPN6 (Tyrosine-protein phosphatase non-receptor type 6) up-regulates the activity of SRC by dephosphorylation at Tyr530 (FTSTEPQyQPGENL).
  Evidence (PMID 17974954; Homo sapiens): Several protein tyrosine phosphatases are capable of activating Src by dephosphorylating Y530 (reviewed in ref. 9). These include PTP-α, PTP-λ, SHP-1, SHP-2, and PTP1B
  Evidence (PMID 9261115; Homo sapiens): To determine whether the COOH-terminal or other phosphotyrosine residues within Src are subject to dephosphorylation by SHP-1, the effects of this phosphatase on Src tyrosine phosphorylation were initially examined using CNBr cleavage analysis. As illustrated in Fig.1 A, CNBr treatment of 32P-labeled human Src has been shown previously to yield phosphorylated cleavage fragments of about 31, 9.7, and 4.7 kDa, which, respectively, contain the Src NH2-terminal region encompassing the major sites for serine phosphorylation on Src, Ser-12 and Ser-17 (31-kDa fragment), the inhibitory tyrosine phosphorylation site, Tyr-530 (4.7-kDa fragment), and a key site for autophosphorylation on activated Src, Tyr-419 [} These observations, together with the finding of reduced Src activity in HEY cells expressing a dominant negative form of SHP-1, provide compelling evidence that SHP-1 functions include the positive regulation of Src activation.

PTPRA (Receptor-type tyrosine-protein phosphatase alpha) up-regulates the activity of SRC by dephosphorylation at Tyr530 (FTSTEPQyQPGENL).
  Evidence (PMID 10698938; Mus musculus, NIH-3T3 cell): Protein tyrosine phosphatase alpha (PTPalpha) is believed to dephosphorylate physiologically the Src proto-oncogene at phosphotyrosine (pTyr)527, a critical negative-regulatory residue. It thereby activates Src, and PTPalpha overexpression neoplastically transforms NIH 3T3 cells.
  Evidence (PMID 17974954; Homo sapiens): Several protein tyrosine phosphatases are capable of activating Src by dephosphorylating Y530 (reviewed in ref. 9). These include PTP-α, PTP-λ, SHP-1, SHP-2, and PTP1B

PTPRA (Receptor-type tyrosine-protein phosphatase alpha) up-regulates SRC by dephosphorylation at Tyr530 (FTSTEPQyQPGENL).
  Evidence (PMID 7691597; Homo sapiens, neuron): Endogenous pp60c-src kinase activity is enhanced in the rptp alpha-transfected cells, which may be due to direct dephosphorylation of the regulatory tyr residue at position 527 in pp60c-src by rptp alpha.

PTPRE (Receptor-type tyrosine-protein phosphatase epsilon) up-regulates the activity of SRC by dephosphorylation at Tyr530 (FTSTEPQyQPGENL).
  Evidence (PMID 15522235; Chlorocebus aethiops): PTPepsilonM activated c-Src kinase probably by directly dephosphorylating phospho-Tyr527, a negative regulatory site of c-Src.

PTPRJ (Receptor-type tyrosine-protein phosphatase eta) up-regulates the activity of SRC by dephosphorylation at Tyr530 (FTSTEPQyQPGENL).
  Evidence (PMID 26556953; Rattus norvegicus): Expression of Dep1 in transformed rat thyroid PCMPSV cells increased Src activity via Y527 dephosphorylation (corresponding to Y530 in human Src) without affecting the level of phosphorylated Y416 (Y419 in human Src). Reciprocally, Dep1 can be phosphorylated by Src and Fyn on Y1311 and Y1320, leading to the dephosphorylation of Y530 Src by Dep1 .
  Evidence (PMID 15735685; Rattus norvegicus): The rat tyrosine phosphatase eta increases cell adhesion by activating c-Src through dephosphorylation of its inhibitory phosphotyrosine residue

CDK5 (Cyclin-dependent kinase 5) up-regulates SRC by phosphorylation at Ser75 (NSSDTVTsPQRAGPL).
  Evidence (PMID 10544291; Homo sapiens, neuron): These results present compelling evidence that cdk5/p35 kinase is responsible for the novel phosphorylation of c-src at ser75 in neuronal cells, raising the intriguing possibility that c-src acts as an effector of cdk5/p35 kinase during neuronal development.

CHEK1 (Serine/threonine-protein kinase Chk1) up-regulates the activity of SRC by phosphorylation at Ser51 (ADGHRGPsAAFAPAA).
  Evidence (PMID 29954829; Homo sapiens): In this study, we show that Chk1 phosphorylates human Src at the newly identified site serine 51 to fully induce Src kinase activity.

GSK3B (Glycogen synthase kinase-3 beta) up-regulates the activity of SRC by phosphorylation at Ser51 (ADGHRGPsAAFAPAA), Ser493 (CPPECPEsLHDLMCQ), Ser43 (QTPSKPAsADGHRGP).
  Evidence (PMID 33388549; Homo sapiens): P -Ser9 GSK-3β phosphorylates Ser43, Ser51, and Ser493 residues of src, regulating src activity.

MAPK9 (Mitogen-activated protein kinase 9) up-regulates the activity of SRC by phosphorylation.
  Evidence (PMID 25377781; Homo sapiens): Activation of c-Src by JNK2 was accompanied by the phosphorylation of c-Src on threonine residue (s). JNK2 directly phosphorylates c-Src and activates its auto phosphorylation.

PDGFRA (Platelet-derived growth factor receptor alpha) up-regulates the activity of SRC by phosphorylation at Tyr419 (RLIEDNEyTARQGAK).
  Evidence (PMID 15489898; Homo sapiens): The increased Src activity is mainly due to the phosphorylation of Tyr-419, rather than the dephosphorylation of Tyr-530 of Src protein. PDGFR, not FAK or EGFR, appears to be the upstream protein tyrosine kinase responsible for the detachment-induced Src activation in the lung tumor cells.

PDGFRB (Platelet-derived growth factor receptor beta) up-regulates the activity of SRC by phosphorylation at Tyr419 (RLIEDNEyTARQGAK).
  Evidence (PMID 15489898; Homo sapiens, lung adenocarcinoma cell): The increased Src activity is mainly due to the phosphorylation of Tyr-419, rather than the dephosphorylation of Tyr-530 of Src protein. PDGFR, not FAK or EGFR, appears to be the upstream protein tyrosine kinase responsible for the detachment-induced Src activation in the lung tumor cells.

PIK3CG (Phosphatidylinositol 4,5-bisphosphate 3-kinase catalytic subunit gamma isoform) up-regulates the activity of SRC by phosphorylation at Ser70 (LFGGFNSsDTVTSPQ), Ser39 (FPASQTPsKPASADG).
  Evidence (PMID 27169346; Homo sapiens, HEK-293 cell): PI3Kγ mediated phosphorylation of Src enhances Src activity protein kinase activity of PI3K phosphorylates serine residue 70 on Src to enhance its activity and induce EGFR transactivation following βAR stimulation.
  Evidence (PMID 27169346; Homo sapiens): 3.3 Phosphorylation of Src on serine residue 70 (S70) by PI3Kgamma modulates Src kinase activity. These data suggest that S70 phosphorylation is the likely amino acid residue critical for PI3Kgamma mediated Src activation (XREF_FIG). Importantly, reduced phosphorylation was observed for the S39A and S70A Src mutants suggesting that PI3Kgamma may phosphorylate Src at residues S39 and S70 in vitro (XREF_FIG).

PRKACA (cAMP-dependent protein kinase catalytic subunit alpha) up-regulates SRC by phosphorylation at Ser17 (DASQRRRsLEPAENV).
  Evidence (PMID 11804588; Homo sapiens): Pka activated src both in vitro and in vivo by phosphorylating src on serine 17

PRKACA (cAMP-dependent protein kinase catalytic subunit alpha) up-regulates the activity of SRC by phosphorylation at Ser17 (DASQRRRsLEPAENV).
  Evidence (PMID 11804588; Homo sapiens): PKA activated Src both in vitro and in vivo by phosphorylating Src on serine 17 within its amino terminus

PRKCD (Protein kinase C delta type) up-regulates the activity of SRC by phosphorylation at Ser12 (KSKPKDAsQRRRSLE).
  Evidence (PMID 18069897; Homo sapiens, U2-OS cell): We conclude that treatment with either UV or PMA induces the phosphorylation of the PKC site Ser12 on c-SRC and that this specific phosphorylation event is significantly diminished in cells overexpressing PR55

PTK2 (Focal adhesion kinase 1) up-regulates the activity of SRC by phosphorylation at Tyr419 (RLIEDNEyTARQGAK).
  Evidence (PMID 17828307; Homo sapiens): Cell reconstitution showed that FAK catalytic activity is required for alpha5beta1-stimulated Src activation in part through direct FAK phosphorylation of Src at Tyr-418.

PTPRJ (Receptor-type tyrosine-protein phosphatase eta) up-regulates the activity of SRC by phosphorylation at Tyr1320 (Y>1319).
  Evidence (PMID 24583284; Homo sapiens, HEK-293T cell): CK2-dependent phosphorylation of DEP-1 T1318 promotes Y1320 phosphorylation and Src activation upon VEGF stimulation.

ROR1 (Inactive tyrosine-protein kinase transmembrane receptor ROR1) up-regulates SRC by phosphorylation.
  Evidence (PMID 22439932; Homo sapiens, lung cancer cell): Ror1 binds to and phosphorylates c-src / ror1 kinase-dependent c-src activation

SMO (Protein smoothened) up-regulates SRC by phosphorylation.
  Evidence (PMID 18455992; Homo sapiens): Instead, shh rapidly and locally stimulated phosphorylation of the src family kinase (sfk) members src and fyn in a smo-dependent fashion.

SRC (Proto-oncogene tyrosine-protein kinase Src) up-regulates SRC by phosphorylation at Tyr216 (KLDSGGFyITSRTQF), Tyr419 (RLIEDNEyTARQGAK).
  Evidence (PMID 12753909; Homo sapiens, breast cancer cell): This study establishes that her2/hrg signaling selectively upregulates tyr phosphorylation of c-src at tyr-215 located within the sh2 domain, increases c-src kinase activity
  Evidence (PMID 7578094; Homo sapiens): These data are consistent with autophosphorylation on y-419 as predicted. Intermolecular autophosphorylation is consistent with the ability of srctk to dimerize, which is analogous to activation of receptor tyrosine kinases such as the egf receptor kinase in response to growth factors.

HNRNPH1 (Heterogeneous nuclear ribonucleoprotein H) increases the expression of SRC by post transcriptional regulation.
  Evidence (PMID 9858532; Homo sapiens, neuron): HnRNP H is a component of a splicing enhancer complex that activates a c-src alternative exon in neuronal cells.

KHSRP (Far upstream element-binding protein 2) increases the expression of SRC by post transcriptional regulation.
  Evidence (PMID 9858532; in vitro): We show here that this component of the DCS complex is hnRNP H and that, like hnRNP F and KSRP, hnRNP H is needed for src N1 splicing in vitro.

PPP2R2C (Serine/threonine-protein phosphatase 2A 55 kDa regulatory subunit B gamma isoform) down-regulates the activity of SRC by binding.
  Evidence (PMID 18069897; Homo sapiens, U2-OS cell): We show that PR55gamma binds c-SRC and modulates the phosphorylation of serine 12 of c-SRC, a residue we demonstrate to be required for JNK activation by c-SRC

4-methyl-3-[[1-methyl-6-(3-pyridinyl)-4-pyrazolo[3,4-d]pyrimidinyl]amino]-N-[3-(trifluoromethyl)phenyl]benzamide (chemical) down-regulates SRC by chemical inhibition.
  Evidence (Other; Homo sapiens; Selleck)

KX2-391 (chemical) down-regulates SRC by chemical inhibition.
  Evidence (Other; Homo sapiens; Selleck)

PD173955 (chemical) down-regulates the activity of SRC by chemical inhibition.
  Evidence (PMID 22037378; in vitro): Our data set represents the most detailed comprehensive assessment of the reactivity of known and clinical kinase inhibitors across the kinome published to date.   The data also show that for at least 15 of the 27 kinases that are the primary, intended targets for the compounds tested and that are represented in the assay panel, selective inhibitors, as assessed by both absolute selectivity across the kinome and selectivity relative to the primary target, are among the 72 tested here.

PP2 (chemical) down-regulates SRC by chemical inhibition.
  Evidence (PMID 12351660; Homo sapiens, myotube): Treatment of l6 cells with pp2 or su6656, specific inhibitors of src family kinases, and transient transfection of dominant-inhibitory src inhibited the formation of myotubes and expression of myogenin.
  Evidence (PMID 11782488; Homo sapiens, brain): Herbimycin a and pp2, specific inhibitors of src family kinases, both inhibited h2o2-mediated c-src and bmk1 activation.

Saracatinib (chemical) down-regulates SRC by chemical inhibition.
  Evidence (Other; Homo sapiens; Selleck)

bosutinib (chemical) down-regulates the activity of SRC by chemical inhibition.
  Evidence (PMID 22037378; in vitro): Our data set represents the most detailed comprehensive assessment of the reactivity of known and clinical kinase inhibitors across the kinome published to date.   The data also show that for at least 15 of the 27 kinases that are the primary, intended targets for the compounds tested and that are represented in the assay panel, selective inhibitors, as assessed by both absolute selectivity across the kinome and selectivity relative to the primary target, are among the 72 tested here.

bosutinib (chemical) down-regulates SRC by chemical inhibition.
  Evidence (Other; Homo sapiens; Selleck)

dasatinib (anhydrous) (chemical) down-regulates SRC by chemical inhibition.
  Evidence (Other; Homo sapiens; Selleck)

dasatinib (anhydrous) (chemical) down-regulates the activity of SRC by chemical inhibition.
  Evidence (PMID 22037378; in vitro): Our data set represents the most detailed comprehensive assessment of the reactivity of known and clinical kinase inhibitors across the kinome published to date.   The data also show that for at least 15 of the 27 kinases that are the primary, intended targets for the compounds tested and that are represented in the assay panel, selective inhibitors, as assessed by both absolute selectivity across the kinome and selectivity relative to the primary target, are among the 72 tested here.

herbimycin (chemical) down-regulates SRC by chemical inhibition.
  Evidence (PMID 11782488; Homo sapiens, brain): Herbimycin a and pp2, specific inhibitors of src family kinases, both inhibited h2o2-mediated c-src and bmk1 activation.

ponatinib (chemical) down-regulates SRC by chemical inhibition.
  Evidence (Other; Homo sapiens; Selleck)

PPP2CA (Serine/threonine-protein phosphatase 2A catalytic subunit alpha isoform) down-regulates the activity of SRC by dephosphorylation at Ser12 (KSKPKDAsQRRRSLE).
  Evidence (PMID 18069897; Homo sapiens, U2-OS cell): We show that PR55gamma binds c-SRC and modulates the phosphorylation of serine 12 of c-SRC, a residue we demonstrate to be required for JNK activation by c-SRC

PTEN (Phosphatidylinositol 3,4,5-trisphosphate 3-phosphatase and dual-specificity protein phosphatase PTEN) down-regulates the activity of SRC by dephosphorylation at Tyr419 (RLIEDNEyTARQGAK).
  Evidence (PMID 22482061; Homo sapiens): Antisense- or shRNA mediated downregulation of PTEN induced SRC Tyr416 phosphorylation, SRC activation, and ultimately elevated TZMB resistance, whereas induction of PTEN phosphatase activity directly dephosphorylated SRC Tyr416 residue and so abolished SRC activity . These observations indicate that the loss of PTEN phosphatase activity induces SRC activation and so implicates SRC in shaping de novo TZMB resistance in PTEN deficient cells .

PTPN11 (Tyrosine-protein phosphatase non-receptor type 11) down-regulates the activity of SRC by dephosphorylation at Tyr419 (RLIEDNEyTARQGAK).
  Evidence (PMID 18482983; Mus musculus): we identify SHP-2 and PTP-PEST as negative regulators of c-Src kinase   Inactivation of catalytically active c-Src kinase by the phosphatases SHP-2 or PTP-PEST by dephosphorylation of the tyrosine residue Tyr-416 within the c-Src kinase domain prevents the phosphorylation of villin

PTPN12 (Tyrosine-protein phosphatase non-receptor type 12) down-regulates the activity of SRC by dephosphorylation at Tyr419 (RLIEDNEyTARQGAK).
  Evidence (PMID 18482983; Mus musculus): we identify SHP-2 and PTP-PEST as negative regulators of c-Src kinase   Inactivation of catalytically active c-Src kinase by the phosphatases SHP-2 or PTP-PEST by dephosphorylation of the tyrosine residue Tyr-416 within the c-Src kinase domain prevents the phosphorylation of villin

PTPN13 (Tyrosine-protein phosphatase non-receptor type 13) down-regulates the activity of SRC by dephosphorylation.
  Evidence (PMID 19307596; Homo sapiens): Mechanistically, RIL suppresses Src activation through interacting with Src and PTPL1, allowing PTPL1 dependent dephosphorylation of Src at the activation loop. Our results reveal a novel Src inactivation cycle in which reversion-induced LIM preferentially recognizes active Src and facilitates PTPL1-mediated inactivation of Src.

PTPN2 (Tyrosine-protein phosphatase non-receptor type 2) down-regulates the activity of SRC by dephosphorylation.
  Evidence (PMID 33603165; Homo sapiens): Since PTPN2 dephosphorylates and inactivates Src [ xref ], the increase of pY439 might have resulted from reduced dephosphorylation or elevated Src activity or both.

PTPN2 (Tyrosine-protein phosphatase non-receptor type 2) down-regulates SRC by dephosphorylation.
  Evidence (PMID 22080863; Homo sapiens): We found that tcptp dephosphorylates and inactivates src family kinases to regulate t cell responses._

PTPRB (Receptor-type tyrosine-protein phosphatase beta) down-regulates the activity of SRC by dephosphorylation.
  Evidence (PMID 27314562; Homo sapiens): Collectively, these results suggest that PTPRB inhibits Src activation and down -- regulation of PTPRB activates Src signalling pathway required for cell invasion in A549 cells. Knockdown of PTPRB increased Src phosphorylation and cell invasion, which was reversed by Src inhibitor PP2.

PTPRG (Receptor-type tyrosine-protein phosphatase gamma) down-regulates the activity of SRC by dephosphorylation at Tyr530 (FTSTEPQyQPGENL), Tyr419 (RLIEDNEyTARQGAK).
  Evidence (PMID 25624455; in vitro): PTPRG activation by the P1-WD peptide affected the tyrosine phosphorylation of several signaling molecules. Data analysis identified 31 molecules whose phosphorylation was modified in a statistically significant manner (Table I). inhibition of ABL1, BMX, BTK, DAB1, ITGB1, JAK2, KDR, KIT, LIMK1, MET, PDGFRB, SHC1, and VCL correlates with tyrosine dephosphorylation. In contrast, SRC inhibition correlates with hyperphosphorylation of the inhibitory Tyr530 residue and with dephosphorylation of the activatory Tyr419. Moreover, CDK2 and CTTN inhibition correlates with a hyperphosphorylation of the inhibitory Tyr15 and Tyr470, respectively. In contrast, a subgroup of 13 proteins, including BLNK, DOK2, ERBB2, GRIN2B, INSR, PDGFRA, PRKCD, PXN, STAT1, STAT2, STAT3, STAT5A, and ZAP70, appears to be activated by PTPRG activity.

PTPRJ (Receptor-type tyrosine-protein phosphatase eta) down-regulates the activity of SRC by dephosphorylation at Tyr419 (RLIEDNEyTARQGAK).
  Evidence (PMID 22898603; Homo sapiens): In addition, our work further reveals that above a threshold expression level, DEP-1 can also dephosphorylate Src Y418 and attenuate downstream signaling and biologic responses, consistent with the quiescent behavior of confluent endothelial cells that express the highest levels of endogenous DEP-1.

PTPRO (Receptor-type tyrosine-protein phosphatase O) down-regulates the activity of SRC by dephosphorylation at Tyr419 (RLIEDNEyTARQGAK).
  Evidence (PMID 25301722; Homo sapiens): SRC activation triggered by loss of PTPRO leads to c-CBL degradation. These data corroborate that PTPRO directly dephosphorylates SRC at Y416.

CHKA (Choline kinase alpha) down-regulates the activity of SRC by phosphorylation at Tyr530 (FTSTEPQyQPGENL).
  Evidence (PMID 28784162; Homo sapiens): Figure XREF_FIG shows that even though Chk phosphorylated Tyr 527 of Src to a level much lower than that of Csk, it was a much more efficient inhibitor of Src kinase activity. These results suggest that Chk inhibited Src with a mechanism independent of Tyr-527 phosphorylation.

CSK (Tyrosine-protein kinase CSK) down-regulates SRC by phosphorylation at Tyr530 (FTSTEPQyQPGENL).
  Evidence (PMID 18614016; Homo sapiens): The catalytic activity of the src family of tyrosine kinases is suppressed by phosphorylation on a tyrosine residue located near the c terminus (tyr 527 in c-src), which is catalyzed by c-terminal src kinase (csk).

GSK3B (Glycogen synthase kinase-3 beta) down-regulates the activity of SRC by phosphorylation at Ser493 (CPPECPEsLHDLMCQ), Ser43 (QTPSKPAsADGHRGP).
  Evidence (PMID 33388549; Homo sapiens, HEK-293T cell): Concurrently, ROCK1 was able to phosphorylate GSK-3β at Ser9, which phosphorylated Src at Ser51 and Ser492 residues, leading to Src inactivation

SRC (Proto-oncogene tyrosine-protein kinase Src) down-regulates the activity of SRC by phosphorylation at Tyr530 (FTSTEPQyQPGENL).
  Evidence (PMID 8755732; Homo sapiens): Rapid digestion of pp60c-src tyrosine kinase (src TK) in combination with electrospray ionization mass spectrometry enabled the determination of the time course for autophosphorylation of three tyrosine sites (Y338, Y419, and Y530) and a correlation with src TK activity. Here, conditions were identified which promoted essentially complete autophosphorylation of y530. Phosphorylation of y530 was directly correlated to a decrease in tyrosine kinase activity

PTBP2 (Polypyrimidine tract-binding protein 2) represses the expression of SRC by post transcriptional regulation.
  Evidence (PMID 11003644; Homo sapiens, HeLa cell): Splicing of the c-src N1 exon in neuronal cells depends in part on an intronic cluster of RNA regulatory elements called the downstream control sequence (DCS).  nPTB binds more stably to the DCS RNA than PTB does but is a weaker repressor of splicing in vitro. nPTB also greatly enhances the binding of two other proteins, hnRNP H and KSRP, to the DCS RNA.

CBL (E3 ubiquitin-protein ligase CBL) destabilizes SRC by ubiquitination.
  Evidence (PMID 12907674; Homo sapiens): Cbl-b also targets active Src for degradation in cells, and Nedd4 similarly reverses Cbl mediated Src degradation. Cbl-b also targets active Src for degradation in cells, and Nedd4 similarly reverses Cbl-mediated Src degradation

FGR (Tyrosine-protein kinase Fgr) acts, with unknown effect, on SRC by phosphorylation at Tyr530 (FTSTEPQyQPGENL).
  Evidence (PMID 9208935; in vitro): An eicosapeptide encompassing the C-terminal tail of c-Src (Tyr527) which is conserved in most Src-related protein kinases, is phosphorylated by C-terminal Src kinase (CSK) and by the two Src-related protein kinases c-Fgr and Lyn, with similar kinetic constants.

PRKCA (Protein kinase C alpha type) acts, with unknown effect, on SRC by phosphorylation at Ser12 (KSKPKDAsQRRRSLE).
  Evidence (PMID 2996780; in vitro): We propose that protein kinase C is responsible for this modification based on the following evidence. First, the tumor promoters, 12-O-tetradecanoylphorbol-13-acetate and teleocidin, and synthetic diacylglycerol, known activators of protein kinase C in vivo, cause nearly complete phosphorylation of pp60src at serine 12. Second, among five purified serine/threonine-specific protein kinases tested, only protein kinase C phosphorylates pp60c-src and pp60v-src in vitro at serine 12. Third, purified protein kinase C phosphorylates a synthetic peptide corresponding to the N-terminal 20 amino acids of pp60c-src at serine 12. The physiological significance of this novel phosphorylation is discussed.